Drug group: Pimobendan type cardiotonic
KEGG drug group DG01758

## Class
* Cardiovascular agent
* DG01703  Cardiotonic
* DG01507  Phosphodiesterase III inhibitor

## Members
* D04720  Levosimendan (USAN/INN)
* D01133  Pimobendan (JAN/USAN/INN)  <JP>
* D03075  Bemoradan (USAN/INN)
* D04508  Imazodan hydrochloride (USAN)
* D04529  Indolidan (USAN/INN)
* D05612  Prinoxodan (USAN/INN)
